Secondary metabolite biosynthesis in Paxillus involutus (Brown roll-rim) (Agaricus involutus)

Class: Secondary metabolite biosynthesis

Member: Atromentin synthetase invA1, gene invA1, UniProt A0A0S2E7Z1, EC 6.4.1.10
  2 3-(4-hydroxyphenyl)pyruvate + 2 ATP => atromentin + 2 AMP + 2 diphosphate + H(+) [RHEA:63968] PMID:26496685
  Function: An L-tyrosine:2-oxoglutarate aminotransferase (probably invD) and atromentin synthetase invA1 catalyze consecutive steps to turn over L-tyrosine into atromentin, which represents the generic precursor molecule for the entire terphenylquinone and pulvinic acid family of pigments, which are widely distributed secondary metabolites in homobasidiomycetes. The first step catalyzed by the aminotransferase converts L-tyrosine into 4-hydroxyphenylpyruvate (4-HPP). Adenylation of two 4-HPP monomers by the invA1 adenylation (A) domain, covalent tethering of the monomers as a thioester and oxoester onto the invA1 thiolation (T) and thioesterase (TE) domains, respectively, and symmetric C-C-bond formation between two monomers catalyzed by the invA1 TE domain leads to atromentin.
  Evidence for the pathway: by similarity
Member: Atromentin synthetase invA2, gene invA2, UniProt A0A0S1RUN4, EC 6.4.1.10
  2 3-(4-hydroxyphenyl)pyruvate + 2 ATP => atromentin + 2 AMP + 2 diphosphate + H(+) [RHEA:63968] PMID:26496685
  Evidence for the pathway: by similarity
Member: Atromentin synthetase invA5, gene invA5, UniProt A0A0S2E7W7, EC 6.4.1.10
  2 3-(4-hydroxyphenyl)pyruvate + 2 ATP => atromentin + 2 AMP + 2 diphosphate + H(+) [RHEA:63968] PMID:26496685
  Evidence for the pathway: by similarity
